Reaction: Tryptamine + CYP83B1 <-> Enzyme-ligand complex (SABIO-RK)

Arabidopsis thaliana: enzyme, CYP83B1 (O65782). Source: CYP83B1, a Cytochrome P450 at the Metabolic Branch Point in Auxin and Indole Glucosinolate Biosynthesis in Arabidopsis (PMID 11158532).
  CYP83B1 + Tryptamine => Enzyme-ligand complex
Arabidopsis thaliana: enzyme, CYP83B1 (O65782). Source: The involvement of two p450 enzymes, CYP83B1 and CYP83A1, in auxin homeostasis and glucosinolate biosynthesis (PMID 11553739).
  Tryptamine + CYP83B1 => Enzyme-ligand complex